Organism: Homo sapiens
Source: HGNC, mainclass

Members (3):
NPLOC4, UFD1, VCP

Category: VCP-Ufd1-Npl4 complex subunits